Type: synthetic organic, approved drug

Targets:
α2A-adrenoceptor [ADRA2A] (agonist; pKi 6.0; human; PMID 36101495)
α2A-adrenoceptor [ADRA2A] (agonist; pIC50 7.6; human; PMID 36101495)
α2B-adrenoceptor [ADRA2B] (agonist; pKi 5.8; human; PMID 36101495)
α2B-adrenoceptor [ADRA2B] (agonist; pIC50 7.8; human; PMID 36101495)

Ligand: tizanidine